3-methyl-2-oxobutanoate dehydrogenase (2-methylpropanoyl-transferring)
Rhea reaction RHEA:84643

Enzyme classification: EC 1.2.4.4, 3-methyl-2-oxobutanoate dehydrogenase (2-methylpropanoyl-transferring)
Equation: N(6)-[(R)-lipoyl]-L-lysyl-[protein] + (S)-3-methyl-2-oxopentanoate + H(+) = N(6)-{(R)-S(8)-[(2S)-2-methylbutanoyl]dihydrolipoyl}-L-lysyl-[protein] + CO2
Left side:
- N(6)-[(R)-lipoyl]-L-lysyl-[protein]: GENERIC:10474; reactive part N(6)-[(R)-lipoyl]-L-lysine residue (CHEBI:83099)
- (S)-3-methyl-2-oxopentanoate [(S)-3-methyl-2-oxovalerate]: CHEBI:35146; formula C6H9O3, charge -1; SMILES CC[C@H](C)C(=O)C(=O)[O-]
- H(+) [hydron]: CHEBI:15378; formula H, charge 1; SMILES [H+]
Right side:
- N(6)-{(R)-S(8)-[(2S)-2-methylbutanoyl]dihydrolipoyl}-L-lysyl-[protein]: GENERIC:20409; reactive part N(6)-{(R)-S(8)-[(S)-2-methylbutanoyl]dihydrolipoyl}-L-lysine residue (CHEBI:233974)
- CO2 [carbon dioxide]: CHEBI:16526; formula CO2, charge 0; SMILES O=C=O
Reaction SMILES (left to right): *N[C@@H](CCCCNC(=O)CCCC[C@@H]1CCSS1)C(*)=O.CC[C@H](C)C(=O)C(=O)[O-].[H+]>>*N[C@@H](CCCCNC(=O)CCCC[C@@H](S)CCSC(=O)[C@@H](C)CC)C(*)=O.O=C=O
Status: approved, chemically balanced.
Gene Ontology function: GO:0003863 branched-chain 2-oxo acid dehydrogenase activity
Cross-references: MetaCyc METHYLVALERATE-RXN; KEGG R04225

Enzymes curated in Swiss-Prot (24 proteins, 13 organisms):
- Bos taurus (Bovine): BCKDHA, 2-oxoisovalerate dehydrogenase subunit alpha, mitochondrial (P11178; physiological direction left-to-right; experimental; PMID:447664, PMID:5656388); BCKDHB, 2-oxoisovalerate dehydrogenase subunit beta, mitochondrial (P21839; physiological direction left-to-right; experimental; PMID:447664, PMID:5656388)
- Bacillus subtilis (strain 168): bfmBAA, 2-oxoisovalerate dehydrogenase subunit alpha (P37940; physiological direction left-to-right; curator inference; PMID:4308861); bfmBAB, 2-oxoisovalerate dehydrogenase subunit beta (P37941; physiological direction left-to-right; curator inference; PMID:4308861)
- Homo sapiens (Human): BCKDHA, 2-oxoisovalerate dehydrogenase subunit alpha, mitochondrial (P12694; physiological direction left-to-right; by similarity); BCKDHB, 2-oxoisovalerate dehydrogenase subunit beta, mitochondrial (P21953; physiological direction left-to-right; by similarity)
- Macaca fascicularis (Crab-eating macaque) (Cynomolgus monkey): BCKDHA, 2-oxoisovalerate dehydrogenase subunit alpha, mitochondrial (Q8HXY4; physiological direction left-to-right; by similarity)
- Mus musculus (Mouse): Bckdha, 2-oxoisovalerate dehydrogenase subunit alpha, mitochondrial (P50136; physiological direction left-to-right; by similarity); Bckdhb, 2-oxoisovalerate dehydrogenase subunit beta, mitochondrial (Q6P3A8; physiological direction left-to-right; by similarity)
- Mycobacterium tuberculosis (strain ATCC 25618 / H37Rv): bkdB, 3-methyl-2-oxobutanoate dehydrogenase subunit beta (P9WIS1; physiological direction left-to-right; by similarity); bkdA, 3-methyl-2-oxobutanoate dehydrogenase subunit alpha (P9WIS3; physiological direction left-to-right; by similarity)
- Mycobacterium tuberculosis (strain CDC 1551 / Oshkosh): bkdB, 3-methyl-2-oxobutanoate dehydrogenase subunit beta (P9WIS0; physiological direction left-to-right; by similarity); bkdA, 3-methyl-2-oxobutanoate dehydrogenase subunit alpha (P9WIS2; physiological direction left-to-right; by similarity)
- Pan troglodytes (Chimpanzee): BCKDHA, 2-oxoisovalerate dehydrogenase subunit alpha, mitochondrial (A5A6H9; physiological direction left-to-right; by similarity)
- Pseudomonas aeruginosa (strain ATCC 15692 / DSM 22644 / CIP 104116 / JCM 14847 / LMG 12228 / 1C / PRS 101 / PAO1): bkdA2, 2-oxoisovalerate dehydrogenase subunit beta (Q9I1M1; physiological direction left-to-right; by similarity); bkdA1, 2-oxoisovalerate dehydrogenase subunit alpha (Q9I1M2; physiological direction left-to-right; by similarity)
- Pseudomonas putida (Arthrobacter siderocapsulatus): bkdA1, 2-oxoisovalerate dehydrogenase subunit alpha (P09060; physiological direction left-to-right; by similarity); bkdA2, 2-oxoisovalerate dehydrogenase subunit beta (P09061; physiological direction left-to-right; by similarity)
- Rattus norvegicus (Rat): Bckdha, 2-oxoisovalerate dehydrogenase subunit alpha, mitochondrial (P11960; physiological direction left-to-right; by similarity); Bckdhb, 2-oxoisovalerate dehydrogenase subunit beta, mitochondrial (P35738; physiological direction left-to-right; by similarity)
- Thermus thermophilus (strain ATCC 27634 / DSM 579 / HB8): TTHA0230, 2-oxoisovalerate dehydrogenase subunit beta (Q5SLR3; physiological direction left-to-right; by similarity); TTHA0229, 2-oxoisovalerate dehydrogenase subunit alpha (Q5SLR4; physiological direction left-to-right; by similarity)
- Thermus thermophilus (strain ATCC BAA-163 / DSM 7039 / HB27): TT_C1757, 2-oxoisovalerate dehydrogenase subunit alpha (Q72GU1; physiological direction left-to-right; by similarity); TT_C1756, 2-oxoisovalerate dehydrogenase subunit beta (Q72GU2; physiological direction left-to-right; by similarity)

Literature: PMID:5689906, PMID:5656388, PMID:10966480, PMID:447664
